graphene oxide
Danio rerio, Comparative Toxicogenomics Database, MeSH C000628730

Graphene oxide results in increased expression of mRNA:
- cxcl8a, ifnphi1, il6, neurog1, rela, rpl13a, shha, syn1, tnfa, tuba1a (PMID 30549182)

Graphene oxide results in increased activity of protein:
- cat (PMID 30549182)

Interactions in context:
- graphene oxide inhibits the reaction [bisphenol A results in increased expression of CYP19A1A mRNA] (PMID 33370691)
- graphene oxide inhibits the reaction [bisphenol A results in increased expression of LHB mRNA] (PMID 33370691)

Effects on cell and tissue processes:
- graphene oxide affects amino acid metabolic process (PMID 34743883)
- graphene oxide affects the reaction [bisphenol A affects amino acid metabolic process] (PMID 34743883)
- graphene oxide affects the reaction [bisphenol A affects carbohydrate metabolic process] (PMID 34743883)
- graphene oxide promotes the reaction [[bisphenol A affects cholesterol metabolic process] which results in increased abundance of Cholesterol] (PMID 34743883)
- graphene oxide affects developmental process, in Embryo, Nonmammalian, Pericardium (PMID 30549182)
- graphene oxide affects developmental process, in Embryo, Nonmammalian, Tail (PMID 30549182)
- graphene oxide inhibits the reaction [bisphenol A affects developmental process], in Muscles (PMID 33370691)
- graphene oxide inhibits the reaction [bisphenol A affects developmental process], in Cell Nucleus (PMID 33370691)
- graphene oxide results in increased glutathione biosynthetic process (PMID 30549182)
- graphene oxide results in decreased hatching (PMID 30549182)
- graphene oxide affects the reaction [bisphenol A affects lipid metabolic process] (PMID 34743883)
- graphene oxide results in increased locomotion involved in locomotory behavior (PMID 30549182)
- graphene oxide promotes the reaction [bisphenol A results in increased negative regulation of testosterone biosynthetic process] (PMID 34743883)
- graphene oxide results in increased positive regulation of heart rate, in Embryo, Nonmammalian (PMID 30549182)
- graphene oxide results in increased protein oxidation (PMID 30549182)
- graphene oxide affects the reaction [bisphenol A affects spermatogenesis], in Testis (PMID 34743883)
- graphene oxide results in increased superoxide dismutase activity (PMID 30549182)
